Iron uptake and metabolism in Escherichia coli DH1
Subsystem of iEcDH1_1363, a genome-scale metabolic model of Escherichia coli DH1. It holds 1 reaction and 3 genes.
The model file names no subsystems; reactions are grouped by the subsystem or pathway that their identifiers have in BiGG, VMH, KEGG or MetaCyc, so a group may be only a fragment of its pathway.

reaction | equation | compartment | EC | gene rule | PMID
Flavodoxin reductase (NADPH) | 2 Flavodoxin semi oxidized + NADPH => 2 Flavodoxin reduced + H+ + NADP+ | cytosol | - | (EcDH1_2953 and EcDH1_4061) or (EcDH1_0797 and EcDH1_4061) | -